# RPS6KA4

Organism: Mus musculus
Source: iPTMnet
Note: the organism is that of the substrates

Substrates (phosphorylation sites) (2):
- Creb1 (cAMP responsive element binding protein 1): S119 (UniProt); PMID 11970866
- Atf1 (activating transcription factor 1): S63 (UniProt); PMID 18690222
